Candidate Homo sapiens genes, from OCR of the figure and alias matching: IL6, IL13, CDH1, CTNNB1

Caption: Fusobacterium nucleatum through FadA activates NF- kB and C-MYC transcription factors mediated cell proliferation pathway. Fusobacterium species produces short peptides or short chain fatty acids which act as chemo-attractants, and attracts TH 17 cells and myeloid derived suppressor cells (MDSCs) to the tumour site. TH 17 cells produce interleukin 1 beta (IL-1β), interleukin 6 (IL-6) and tumour necrosis factor α (TNF α), while myeloid suppressor cells suppress some T cell subpopulations such as CD4+ cells in tumour microenvironment. Fusobacterium also leads to the increased presence of tumour associated macrophages near tumour. Fusobacterium express FadA ligand molecules on its surface which binds to E cadherin which is an adhesion molecule in epithelial cells and activates E cadherin mediated β catenin cell proliferation pathway. Activation of β catenin signalling leads to its translocation inside the nucleus where it leads to increase in expression of oncogenes such as C-MYC and NF-kB by binding to coactivator transcription factors lymphoid enhancer factor (LEF) and T cell factor (TCF).
Paper: Role of microbial dysbiosis in carcinogenesis & cancer therapies. Joseph Vimal, et al. Indian J Med Res. 2020 Dec;152(6):553-561. PMC8224166, F1
Pathway figure: Microbial dysbiosis in carcinogenesis & cancer therapies
